2-methylpropene degradation

Organisms with evidence: Mycolicibacterium austroafricanum, Methylibium petroleiphilum PM1, Aquincola tertiaricarbonis, Metallosphaera sedula, Clostridium acetobutylicum, Clostridium beijerinckii, Pseudomonas simiae, Homo sapiens, Enterococcus faecalis, Clostridium kluyveri, Cupriavidus necator, Escherichia coli str. K-12 substr. MG1655, Cereibacter sphaeroides, Clostridium acetobutylicum ATCC 824, Saccharomyces cerevisiae, Arabidopsis thaliana, Methanothermococcus thermolithotrophicus
Source: MetaCyc
The source copy stores no step order; order and directions below are inferred from shared metabolites.

Steps:
1. 2-methylprop-1-ene + oxygen + NADH + H+ => 1,2-epoxy-2-methylpropane + H2O + NAD+ (EC 1.14.13.69; RXN-17588)
   enzyme: 2-methylpropene monooxygenase, gene not recorded (protein alkene monooxygenase)
2. 1,2-epoxy-2-methylpropane + H2O => 2-methylpropane-1,2-diol (EC 3.3.2.10; RXN-17589)
   enzyme: 1,2-epoxy-2-methylpropane hydrolase, gene not recorded
3. 2-methylpropane-1,2-diol + NAD+ => 2-hydroxy-2-methylpropanal + NADH + H+ (EC 1.1.1.400; RXN-17602)
   enzyme: 2-methyl-propane-1,2-diol dehydrogenase [Mycolicibacterium austroafricanum], encoded by mpdB (Q3YAT3); cofactors: FAD
   enzyme: 2-methyl-propane-1,2-diol dehydrogenase, gene not recorded
4. 2-hydroxy-2-methylpropanal + NAD+ + H2O => 2-hydroxy-2-methylpropanoate + NADH + 2 H+ (EC 1.2.1.98; RXN-17603)
   enzyme: 2-hydroxy-2-methylpropanal dehydrogenase, gene not recorded (protein 2-methyl-propane-1,2-diol dehydrogenase)
   enzyme: 2-hydroxy-2-methylpropanal dehydrogenase [Mycolicibacterium austroafricanum], encoded by mpdC (Q3YAT5)
5. ATP + 2-hydroxy-2-methylpropanoate + coenzyme A => 2-hydroxy-2-methylpropanoyl-CoA + AMP + diphosphate (EC 6.2.1.M4; RXN-17606)
   enzyme: 2-hydroxyisobutanoate-CoA ligase [Methylibium petroleiphilum PM1], encoded by mdpP (A2SP20)
6. 2-hydroxy-2-methylpropanoyl-CoA <=> (S)-3-hydroxybutanoyl-CoA (EC 5.4.99.64; RXN-17605)
   enzyme: 2-hydroxyisobutanoyl-CoA mutase [Aquincola tertiaricarbonis], encoded by hcmB (I3VE74) + hcmA (I3VE77); cofactors: adenosylcobalamin
7. (S)-3-hydroxybutanoyl-CoA + NAD+ <=> acetoacetyl-CoA + NADH + H+ (EC 1.1.1.35; RXN-11662)
   enzyme: (S)-3-hydroxybutanoyl-CoA dehydrogeanse [Methylibium petroleiphilum PM1], encoded by mdpX (A2SP28)
   enzyme: (S)-3-hydroxybutyryl-CoA dehydrogenase [Metallosphaera sedula], encoded by Msed_0399 (A4YDS4)
   enzyme: hydroxybutyryl-coA dehydrogenase [Clostridium acetobutylicum], encoded by hbd (CA_C2708)
   enzyme: (S)-3-hydroxybutyryl-CoA dehydrogenase [Clostridium beijerinckii], encoded by hbd (Q8RMI3)
8. acetoacetyl-CoA + coenzyme A <=> 2 acetyl-CoA (EC 2.3.1.16, 2.3.1.9; ACETYL-COA-ACETYLTRANSFER-RXN)
   enzyme: acetyl-CoA C-acetyltransferase [Pseudomonas simiae], encoded by PS417_10515 (A0A1N7U0F8)
   enzyme: acetyl-CoA acetyltransferase [Homo sapiens], encoded by ACAT1 (P24752); activated by Na+ (allosteric), K+ (allosteric)
   enzyme: acetyl-CoA C-acetyltransferase [Enterococcus faecalis], encoded by mvaE (Q9FD70); inhibited by coenzyme A (competitive)
   enzyme: acetyl-CoA acetyltransferase [Clostridium kluyveri], encoded by thlA1 (A5N3I5); cofactors: L-selenomethionine
   enzyme: acetyl-CoA C-acetyltransferase, gene not recorded (protein acetyl-CoA C-acetyltransferase monomer)
   enzyme: acetyl-CoA acetyltransferase [Cupriavidus necator], encoded by phbA (H16_A1438)
   enzyme: acetyl-CoA C-acetyltransferase [Cupriavidus necator], encoded by bktB (H16_A1445)
   enzyme: acetoacetyl-CoA β-ketothiolase [Metallosphaera sedula], encoded by Msed_0656 (A4YEH9)
   enzyme: acetoacetyl-CoA thiolase, gene not recorded
   enzyme: acetyl-CoA acetyltransferase [Escherichia coli], encoded by atoB (b2224); inhibited by acetoacetyl-CoA; located in cytosol
   enzyme: acetyl-CoA acetyltransferase [Cereibacter sphaeroides], encoded by phaA (Q3IZW1)
   enzyme: acetyl-CoA acetyltransferase [Homo sapiens], encoded by ACAT2 (Q9BWD1)
   enzyme: acetyl-CoA acetyltransferase [Clostridium acetobutylicum], encoded by thl (CA_C2873); inhibited by iodoacetamide, 5,5'-dithio-bis-2-nitrobenzoate, coenzyme A (competitive), ATP, butanoyl-CoA; located in cytosol
   enzyme: acetyl-CoA C-acetyltransferase [Methylibium petroleiphilum PM1], encoded by Mpe_A3367 (A2SL81)
   enzyme: acetyl-CoA acetyltransferase [Saccharomyces cerevisiae], encoded by ERG10 (YPL028W); located in cytoplasm
   enzyme: acetyl-CoA acetyltransferase [Arabidopsis thaliana], encoded by AACT2, AACT1
   enzyme: acetyl-CoA acetyltransferase [Methanothermococcus thermolithotrophicus], encoded by mvaE (A0A384E138)

Genes (23): mpdB, mpdC, mdpP, hcmB, hcmA, mdpX, Msed_0399, hbd, PS417_10515, ACAT1, mvaE, thlA1, phbA, bktB, Msed_0656, atoB, phaA, ACAT2, thl, Mpe_A3367, ERG10, AACT2, AACT1

Identifier: PWY-7778
Pathway class: Alkene Degradation
Expected taxonomic range: Bacteria
